Oxidized-Flavoproteins (cpd27744) in ModelSEED biochemistry

formula C12H8N4O2R, charge -1; SMILES *n1c2nc(=O)[n-]c(=O)c-2nc2cc(C)c(C)cc21

Synonyms: an [oxidized flavoprotein]

MetaCyc Oxidized-Flavoproteins

Formed in:
- O2 + Melatonin + Reduced-Flavoproteins <=> H2O + H+ + 6-Hydroxymelatonin + Oxidized-Flavoproteins (rxn21357, EC 1.14.14.1)
- O2 + Melatonin + Reduced-Flavoproteins <=> H2O + Formaldehyde + H+ + N-Acetylserotonin + Oxidized-Flavoproteins (rxn21358, EC 1.14.14.1)
- O2 + 1,5-Anhydro-D-mannitol + Reduced-Flavoproteins <=> H2O + H+ + MANNOSE + Oxidized-Flavoproteins (rxn23353, EC 1.14.14.1)
- O2 + Acetone + Reduced-Flavoproteins <=> H2O + H+ + Acetol + Oxidized-Flavoproteins (rxn25044, EC 1.14.14.1)
- O2 + p-Hydroxybenzaldehyde + Reduced-Flavoproteins <=> H2O + H+ + Protocatechualdehyde + Oxidized-Flavoproteins (rxn25202, EC 1.14.14.1)
- O2 + Nicotine + Reduced-Flavoproteins <=> H2O + H+ + 2'-hydroxynicotine + Oxidized-Flavoproteins (rxn26794, EC 1.14.14.1)
- O2 + cotinine + Reduced-Flavoproteins <=> H2O + H+ + trans-3'-hydroxycotinine + Oxidized-Flavoproteins (rxn26815, EC 1.14.14.1)
- O2 + cotinine + Reduced-Flavoproteins <=> H2O + H+ + 5'-hydroxycotinine + Oxidized-Flavoproteins (rxn26818, EC 1.14.14.1)
- O2 + cotinine + Reduced-Flavoproteins <=> H2O + H+ + N'-hydroxymethyl-norcotinine + Oxidized-Flavoproteins (rxn26825, EC 1.14.14.1)
- O2 + N'-hydroxymethyl-norcotinine + Reduced-Flavoproteins <=> H2O + demethylcotinine + Oxidized-Flavoproteins (rxn26836, EC 1.14.14.1)
- O2 + Bupropion + Reduced-Flavoproteins <=> H2O + H+ + hydroxybupropion + Oxidized-Flavoproteins (rxn26840, EC 1.14.14.1)
- O2 + Androstenedione + Reduced-Flavoproteins <=> H2O + H+ + 19-Hydroxyandrostenedione + Oxidized-Flavoproteins (rxn26974, EC 1.14.14.1)
- O2 + 19-Hydroxyandrostenedione + Reduced-Flavoproteins <=> 2 H2O + H+ + 19-Oxoandrostendione + Oxidized-Flavoproteins (rxn26975, EC 1.14.14.1)
- O2 + 19-Oxoandrostendione + Reduced-Flavoproteins <=> H2O + Formate + 2 H+ + Estrone + Oxidized-Flavoproteins (rxn26976, EC 1.14.14.1)
- O2 + Testosterone + Reduced-Flavoproteins <=> H2O + H+ + 19-Hydroxytestosterone + Oxidized-Flavoproteins (rxn26977, EC 1.14.14.1)
- O2 + 19-Hydroxytestosterone + Reduced-Flavoproteins <=> 2 H2O + H+ + 19-Oxotestosterone + Oxidized-Flavoproteins (rxn26978, EC 1.14.14.1)
- O2 + 19-Oxotestosterone + Reduced-Flavoproteins <=> H2O + Formate + 2 H+ + Estradiol + Oxidized-Flavoproteins (rxn26979, EC 1.14.14.1)
- Nicotine + Reduced-Flavoproteins <=> 5 H+ + (S)-1-(methylene-11C)-2-(3-pyridinyl)pyrrolidinium + Oxidized-Flavoproteins (rxn26993, EC 1.14.14.1)
- O2 + RH + Reduced-Flavoproteins <=> H2O + Alcohols + Oxidized-Flavoproteins (rxn27421, EC 1.14.14.1)
- Oxidized-Flavoproteins [inside] <=> Oxidized-Flavoproteins [outside] (rxn32169)
- Reduced-Flavoproteins + 2 CPD-20904 <=> 3 H+ + Oxidized-Flavoproteins + 2 CPD-20905 (rxn40736)
- Reduced-Flavoproteins + 2 [corrinoid adenosyltranferase]-cob(II)inamide <=> 3 H+ + Oxidized-Flavoproteins + 2 [corrinoid adenosyltranferase]-cob(I)inamide (rxn41511)
- 2 ATP + Reduced-Flavoproteins + 2 Cbi(II) <=> H+ + 2 Triphosphate + 2 Adenosyl cobinamide + Oxidized-Flavoproteins (rxn42230, EC 2.5.1.17)
- O2 + Diketol + Reduced-Flavoproteins <=> H2O + H+ + 2,22-Dideoxy-3-dehydroecdysone + Oxidized-Flavoproteins (rxn42414)
- Reduced-Flavoproteins + 2 cob(II)yrinate a,c-diamide-[corrinoid adenosyltranferase] <=> 3 H+ + Oxidized-Flavoproteins + 2 cob(I)yrinate a,c-diamide-[corrinoid adenosyltranferase] (rxn43649)
- 2 ATP + 5 H+ + 2 Protein-Histidines + Reduced-Flavoproteins + 2 CPD-20918 <=> 2 Triphosphate + 4 RH + Oxidized-Flavoproteins + 2 Holo-Base-off-His-on-Enzymes (rxn43665)
- 2 H2O + 2 ATP + 2 Vitamin B12r + Reduced-Flavoproteins <=> 2 Phosphate + 2 PPi + 3 H+ + 2 Calomide + Oxidized-Flavoproteins (rxn45407, EC 2.5.1.M19)
- 2 ATP + 5 H+ + 2 Protein-Histidines + Reduced-Flavoproteins + 2 CPD-20918 <=> 2 Triphosphate + 4 RH + Oxidized-Flavoproteins + 2 B12-Methylmalonyl-CoA-Mutase (rxn45878)
- 2 ATP + 2 Vitamin B12r + Reduced-Flavoproteins <=> H+ + 2 Calomide + 2 Triphosphate + Oxidized-Flavoproteins (rxn47003)
- 2 ATP + H+ + 2 Cob(II)yrinate diamide + Reduced-Flavoproteins <=> 2 Triphosphate + 2 Adenosyl cobyrinate diamide + Oxidized-Flavoproteins (rxn47890)
Consumed in:
- NAD + Propionyl-CoA + Oxidized-Flavoproteins <=> NADH + H+ + Acrylyl-CoA + Reduced electron-transferring flavoprotein (rxn32992, EC 1.3.99.3)
- H2O + (CH3)2NH + Oxidized-Flavoproteins <=> Formaldehyde + 2 H+ + Methanamine + Reduced electron-transferring flavoprotein (rxn33159, EC 1.5.8.1)
- H2O + (CH3)3N + Oxidized-Flavoproteins <=> Formaldehyde + 2 H+ + (CH3)2NH + Reduced electron-transferring flavoprotein (rxn33163, EC 1.5.8.2)
- 3 H+ + Oxidized-Flavoproteins + 2 Cob-I-alamin-CblC <=> Reduced-Flavoproteins + 2 CPD-20917 (rxn42445)
- 3 H+ + 2 Cbl + Oxidized-Flavoproteins <=> 2 Vitamin B12r + Reduced-Flavoproteins (rxn42992)